Lipopolysaccharide biosynthesis in Pseudomonas aeruginosa UCBPP-PA14
Subsystem of Pseudomonas aeruginosa PA14 (BioModels MODEL2205090001), a genome-scale metabolic model of Pseudomonas aeruginosa UCBPP-PA14. It holds 30 reactions and 26 genes.
The model assigns no subsystems; reactions are grouped by the KEGG pathway of their KEGG reaction, so a group may be only a fragment of its pathway.

1. D-glycero-D-manno-hepose 1-phosphate adenyltransferase (GMHEPAT), EC 2.7.7.70, 2.7.1.167
   ATP + D-Glycero-D-manno-heptose 1-phosphate + H+ -> ADP-D-glycero-D-manno-heptose + Diphosphate  (cytosol)
   Genes: PA14_66060

2. ADP-D-glycero-D-manno-heptose epimerase (AGMHE), EC 5.1.3.20
   ADP-D-glycero-D-manno-heptose -> ADP-L-glycero-D-manno-heptose  (cytosol)
   Genes: PA14_20890

3. rPY00221
   PA core1 - lipidA + ADP-L-glycero-D-manno-heptose + 2 H+ -> PA core2 - lipidA + ADP  (cytosol)
   Genes: PA14_66250

4. alpha 1,3-glucosyltransferase (rxn13866), EC 2.4.1.-
   UDPgalactose + PA core2 - lipidA -> PA core3 - lipidA + UDP  (cytosol)
   Genes: PA14_66230

5. alpha 1,3-glucosyltransferase (rxn13867), EC 2.4.1.-
   3 UDPglucose + PA core3 - lipidA -> PA core4 - lipidA + 3 UDP  (cytosol)
   Genes: PA14_66230

6. L-rhamnotransferase (rxn13868)
   2 DTDP-L-rhamnose + PA core4 - lipidA -> PA core5 - lipidA + 2 DTDP  (cytosol)

7. b-D-glucosyltransferase (rxn13869), EC 2.4.1.-
   UDPglucose + PA core5 - lipidA -> PA core6 - lipidA + UDP  (cytosol)
   Genes: PA14_66230

8. Pseudomonas aeruginosa LPS lumped 2,4,and 6 heptokinases (rxn13870), EC 2.7.1.-
   3 ATP + PA core6 - lipidA -> PA core7 - lipidA + 3 H+ + 3 ADP  (cytosol)
   Genes: PA14_66220 and PA14_66210

9. Pseudomonas aeruginosa LPS lumped L-ala and CONH2 addition reaction (rxn13871)
   L-Alanine + Carbamoyl phosphate + PA core7 - lipidA -> Pseudomonas aeruginosa LPS core + KDO2-lipidA + H2O + Phosphate  (cytosol)

10. Pseudomonas aeruginosa LPS A-band synthesis (rxn13876)
   Pseudomonas aeruginosa LPS core + KDO2-lipidA + rha4glcnacppund -> Pseudomonas aeruginosa A-band lipopolysaccharide + Undecaprenyl diphosphate  (cytosol)

11. Pseudomonas aeruginosa LPS B band synthesis (rxn13877)
   Pseudomonas aeruginosa LPS core + KDO2-lipidA + Man(2NAc3N)(3,-CH3C=NH)A-(beta1,4)-Man(2NAc3NAc)A-(beta1,3)-Fuc2NAc-PP-Undecaprenyl + 2 H+ <-> Pseudomonas aeruginosa B-band lipopolysaccharide + Undecaprenyl diphosphate  (cytosol)
   Genes: PA14_23390 and PA14_23360

12. rPY00222
   Pseudomonas aeruginosa KDO2-lipidA + ADP-L-glycero-D-manno-heptose + 2 H+ -> PA core1 - lipidA + ADP  (cytosol)
   Genes: PA14_66240

13. Sedoheptulose 7-phosphate isomerase (S7PI), EC 5.3.1.28
   Sedoheptulose 7-phosphate -> D-Glycero-D-manno-heptose 7-phosphate  (cytosol)
   Genes: PA14_57500

14. UDP-3-O-acetylglucosamine deacetylase (UHGADA), EC 3.5.1.108
   UDP-3-O-(3OH-C10:0)-N-acetylglucosamine (Pseudomonas aeruginosa) + H2O -> UDP-3-O-(3-hydroxytetradecanoyl)-D-glucosamine + Acetate  (cytosol)
   Genes: PA14_57260

15. UDP-3-O-(3-hydroxymyristoyl)glucosamine acyltransferase (U23GAAT), EC 2.3.1.191
   (R)-3-Hydroxytetradecanoyl-[acyl-carrier protein] + UDP-3-O-(3-hydroxytetradecanoyl)-D-glucosamine -> Acyl carrier protein + UDP-2,3-bis(3-hydroxytetradecanoyl)glucosamine + H+  (cytosol)
   Genes: PA14_17180

16. Pseudomonas lipid A reaction 2 (rxn13873), EC 2.3.1.241
   Pseudomonas aeruginosa Lipid A precursor + 2 Dodecanoyl-ACP (n-C12:0ACP) <-> 2 Acyl carrier protein + 2,3,2'3'-Tetrakis(beta-hydroxymyristoyl)-D-glucosaminyl-1,6-beta-D-glucosamine 1,4'-bisphosphate  (cytosol)
   Genes: PA14_00120 or PA14_22050

17. 3-deoxy-D-manno-octulosonic acid transferase (rxn13878), EC 2.4.99.13, 2.4.99.14, 2.4.99.15, 2.4.99.12
   2,3,2'3'-Tetrakis(beta-hydroxymyristoyl)-D-glucosaminyl-1,6-beta-D-glucosamine 1,4'-bisphosphate + CMP-3-deoxy-D-manno-octulosonate <-> Pseudomonas aeruginosa KDO-lipidA + H+ + CMP  (cytosol)
   Genes: PA14_65960

18. 3-deoxy-D-manno-octulosonic acid transferase (rxn13879), EC 2.4.99.13, 2.4.99.14, 2.4.99.15, 2.4.99.12
   Pseudomonas aeruginosa KDO-lipidA + CMP-3-deoxy-D-manno-octulosonate <-> H+ + CMP + Pseudomonas aeruginosa KDO2-lipidA  (cytosol)
   Genes: PA14_65960

19. Lipid A disaccaride synthase (LPADSS), EC 2.4.1.182
   2,3-Bis(3-hydroxytetradecanoyl)-beta-D-glucosaminyl 1-phosphate + UDP-2,3-bis(3-hydroxytetradecanoyl)glucosamine -> Lipid A Disaccharide + H+ + UDP  (cytosol)
   Genes: PA14_17220

20. UDP-sugar hydrolase (USHD), EC 3.6.1.54
   H2O + UDP-2,3-bis(3-hydroxytetradecanoyl)glucosamine -> 2,3-Bis(3-hydroxytetradecanoyl)-beta-D-glucosaminyl 1-phosphate + 2 H+ + UMP  (cytosol)
   Genes: PA14_41400

21. Man(2NAc3N)(3,-CH3C=NH)A-(beta1,4)-Man(2NAc3NAc)A-(beta1,3)-Fuc2NAc-PP-undecap synthesis (rxn13923)
   Man(2NAc3NAc)A-(beta1,3)-Fuc2NAc-PP-Undecaprenyl + UDP-N-acetyl-D-manosamine (2NAc3NAc) acid <-> Man(2NAc3N)(3,-CH3C=NH)A-(beta1,4)-Man(2NAc3NAc)A-(beta1,3)-Fuc2NAc-PP-Undecaprenyl + UMP  (cytosol)
   Genes: PA14_23440

22. Man(2NAc3NAc)A-(beta1,3)-Fuc2NAc-PP-undecap synthesis (rxn13922)
   Fuc2NAc-PP-Undecaprenyl + UDP-N-acetyl-D-mannosamine (2NAc(CH3C=NH)) acid <-> UMP + Man(2NAc3NAc)A-(beta1,3)-Fuc2NAc-PP-Undecaprenyl  (cytosol)
   Genes: PA14_23410

23. Fuc2NAc-PP-undecap synthesis (rxn13833), EC 2.4.1.-
   UDP-N-acetyl fucosamine + Undecaprenyl phosphate <-> UMP + Fuc2NAc-PP-Undecaprenyl  (cytosol)
   Genes: PA14_23460

24. 3-deoxy -D-manno-octulosonic -acid 8-phosphate synthase (KDOPS), EC 2.5.1.55
   D-Arabinose 5-phosphate + H2O + Phosphoenolpyruvate -> 3-Deoxy-D-manno-octulosonate 8-phosphate + Phosphate  (cytosol)
   Genes: PA14_17310

25. Rha-(a1,3)-GlcNac-pyrophosphorylundecaprenol synthesis (rxn13899), EC 2.4.1.-
   GDP-D-rhamnose + Undecaprenyl diphospho N-acetyl-glucosamine + 2 H+ -> rha1glcnacppund + UMP  (cytosol)
   Genes: PA14_71910

26. Rha-(a1,3)-Rha-(a1,3)-Rha-(a1,3)-GlcNac-pyrophosphorylundecaprenol synthesis (rxn13900), EC 2.4.1.-
   2 GDP-D-rhamnose + rha1glcnacppund -> rha3glcnacppund + 2 GMP  (cytosol)
   Genes: PA14_71920

27. A-band O-antigen synthesis (rxn13901), EC 2.4.1.-
   GDP-D-rhamnose + rha3glcnacppund -> rha4glcnacppund + GMP  (cytosol)
   Genes: PA14_71930

28. UDP-N-acetyl-mannosamine aminase (rxn13912)
   Ammonium + UDP-N-acetyl-D-mannosamine <-> H+ + UDP-N-acetyl-D-mannosamine-3-N  (cytosol)
   Genes: unassigned

29. UDP-N-acetyl-mannosamine-3-N dehydrogenase (rxn13911), EC 1.1.1.336
   UDP-N-acetyl-D-mannosamine-3-N <-> H+ + UDP-N-acetyl-D-mannosamine (2NAc3N) acid  (cytosol)
   Genes: PA14_23380

30. UDP-N-acetyl-mannosamine (2NAc3N) acid (CH3C=NH) addase (rxn13926)
   UDP-N-acetyl-D-mannosamine (2NAc3N) acid -> UDP-N-acetyl-D-mannosamine (2NAc(CH3C=NH)) acid  (cytosol)